Peptidoglycan biosynthesis in Mycobacterium leprae (strain Br4923)

Class: Cell wall biogenesis

Member: Phospho-N-acetylmuramoyl-pentapeptide-transferase, gene mraY (MLBr00911), UniProt B8ZQP7, EC 2.7.8.13
  UDP-N-acetyl-alpha-D-muramoyl-L-alanyl-gamma-D-glutamyl-meso-2,6-diaminopimeloyl-D-alanyl-D-alanine + di-trans,octa-cis-undecaprenyl phosphate = di-trans,octa-cis-undecaprenyl diphospho-N-acetyl-alpha-D-muramoyl-L-alanyl-D-glutamyl-meso-2,6-diaminopimeloyl-D-alanyl-D-alanine + UMP [RHEA:28386]
  Cofactors: Mg(2+)
  Location: Cell membrane; Multi-pass membrane protein
  Evidence for the pathway: by sequence model
Member: UDP-N-acetylenolpyruvoylglucosamine reductase, gene murB (MLBr02447), UniProt B8ZT90, EC 1.3.1.98
  UDP-N-acetyl-alpha-D-muramate + NADP(+) = UDP-N-acetyl-3-O-(1-carboxyvinyl)-alpha-D-glucosamine + NADPH + H(+) [RHEA:12248]
  Cofactors: FAD
  Location: Cytoplasm
  Evidence for the pathway: by sequence model
Member: UDP-N-acetylmuramate--L-alanine ligase, gene murC (MLBr00915), UniProt B8ZQQ1, EC 6.3.2.8
  UDP-N-acetyl-alpha-D-muramate + L-alanine + ATP = UDP-N-acetyl-alpha-D-muramoyl-L-alanine + ADP + phosphate + H(+) [RHEA:23372]
  Location: Cytoplasm
  Evidence for the pathway: by sequence model
Member: UDP-N-acetylmuramoylalanine--D-glutamate ligase, gene murD (MLBr00912), UniProt B8ZQP8, EC 6.3.2.9
  UDP-N-acetyl-alpha-D-muramoyl-L-alanine + D-glutamate + ATP = UDP-N-acetyl-alpha-D-muramoyl-L-alanyl-D-glutamate + ADP + phosphate + H(+) [RHEA:16429]
  Location: Cytoplasm
  Evidence for the pathway: by sequence model
Member: UDP-N-acetylglucosamine--N-acetylmuramyl-(pentapeptide) pyrophosphoryl-undecaprenol N-acetylglucosamine transferase, gene murG (MLBr00914), UniProt B8ZQQ0, EC 2.4.1.227
  di-trans,octa-cis-undecaprenyl diphospho-N-acetyl-alpha-D-muramoyl-L-alanyl-D-glutamyl-meso-2,6-diaminopimeloyl-D-alanyl-D-alanine + UDP-N-acetyl-alpha-D-glucosamine = di-trans,octa-cis-undecaprenyl diphospho-[N-acetyl-alpha-D-glucosaminyl-(1->4)]-N-acetyl-alpha-D-muramoyl-L-alanyl-D-glutamyl-meso-2,6-diaminopimeloyl-D-alanyl-D-alanine + UDP + H(+) [RHEA:31227]
  Location: Cell membrane; Peripheral membrane protein; Cytoplasmic side
  Evidence for the pathway: by sequence model
Member: Glutamate racemase, gene murI (MLBr01172), UniProt B8ZR57, EC 5.1.1.3
  L-glutamate = D-glutamate [RHEA:12813]
  Evidence for the pathway: by sequence model
